DENND5B-AS1 (Homo sapiens): relations recorded in Comparative Toxicogenomics Database

DENND5B-AS1 is affected by 17beta-estradiol [PMID 31614463]; doxorubicin [PMID 29803840].